Curated chemical-gene interactions, Comparative Toxicogenomics Database (part 3 of 12)
Organism: Rattus norvegicus

- Pioglitazone promotes the reaction [Fenofibrate inhibits the reaction [[Doxorubicin results in increased detection of oxidative stress] which results in decreased abundance of the compound]], in Kidney (PMID 36988379)
- Plant Extracts inhibits the reaction [[imidacloprid results in increased detection of oxidative stress] which results in decreased abundance of the compound], in Spleen (PMID 35398170)
- Plant Extracts inhibits the reaction [[imidacloprid results in increased detection of oxidative stress] which results in decreased abundance of the compound], in Thymus Gland (PMID 35398170)
- Plant Extracts inhibits the reaction [[[Streptozocin co-treated with Dietary Fats] results in increased detection of oxidative stress] which results in decreased abundance of the compound], in Kidney (PMID 34922902)
- [[Potassium Dichromate results in increased abundance of chromium hexavalent ion] which results in increased detection of oxidative stress] which results in decreased abundance of the compound, in Testis (PMID 36849043)
- procyanidin B2 inhibits the reaction [[Methotrexate results in increased detection of oxidative stress] which results in decreased abundance of the compound], in Liver (PMID 39988050)
- [propionic acid results in increased detection of oxidative stress] which results in decreased abundance of the compound, in Brain (PMID 33906504)
- puag-haad inhibits the reaction [[Doxorubicin results in increased detection of oxidative stress] which results in decreased abundance of the compound], in Heart (PMID 38997059)
- purmorphamine inhibits the reaction [[propionic acid results in increased detection of oxidative stress] which results in decreased abundance of the compound], in Brain (PMID 33906504)
- pyrvinium inhibits the reaction [Glyburide promotes the reaction [[Isoproterenol results in increased detection of oxidative stress] which results in decreased abundance of the compound]], in Heart (PMID 35305975)
- pyrvinium inhibits the reaction [[Isoproterenol results in increased detection of oxidative stress] which results in decreased abundance of the compound], in Heart (PMID 35305975)
- Quercetin inhibits the reaction [[Cadmium results in increased detection of oxidative stress] which results in decreased abundance of the compound], in Testis (PMID 32347499)
- Quercetin inhibits the reaction [[Diethylhexyl Phthalate results in increased detection of oxidative stress] which results in decreased abundance of the compound], in Kidney, Mitochondria (PMID 35510228)
- Quercetin inhibits the reaction [[Methotrexate results in increased detection of oxidative stress] which results in decreased abundance of the compound], in Liver (PMID 39988050)
- Quercetin inhibits the reaction [[[Streptozocin co-treated with Dietary Fats] results in increased detection of oxidative stress] which results in decreased abundance of the compound], in Kidney (PMID 34922902)
- Quercetin inhibits the reaction [[[Streptozocin co-treated with Niacinamide] affects detection of oxidative stress] which results in decreased abundance of the compound], in Liver (PMID 37566541)
- Quercetin inhibits the reaction [[Vincristine results in increased detection of oxidative stress] which results in decreased abundance of the compound], in Liver (PMID 36808657)
- [raspberry ketone co-treated with Resveratrol] inhibits the reaction [[Carbon Tetrachloride results in increased detection of oxidative stress] which results in decreased abundance of the compound] (PMID 37009719)
- raspberry ketone inhibits the reaction [[Carbon Tetrachloride results in increased detection of oxidative stress] which results in decreased abundance of the compound] (PMID 37009719)
- [Reserpine results in increased detection of oxidative stress] which results in decreased abundance of the compound, in Brain (PMID 38229316)
- Resveratrol inhibits the reaction [[acetamiprid results in increased detection of oxidative stress] which results in decreased abundance of the compound], in Myocardium (PMID 39067744)
- Resveratrol inhibits the reaction [[Carbon Tetrachloride results in increased detection of oxidative stress] which results in decreased abundance of the compound] (PMID 37009719)
- Resveratrol inhibits the reaction [[chromium hexavalent ion results in increased detection of oxidative stress] which results in decreased abundance of the compound], in Liver (PMID 35024197)
- Rosmarinic Acid inhibits the reaction [[Tramadol results in increased detection of oxidative stress] which results in decreased abundance of the compound], in Liver (PMID 39848458)
- Rosmarinic Acid inhibits the reaction [[Tramadol results in increased detection of oxidative stress] which results in decreased abundance of the compound], in Kidney (PMID 39848458)
- [Rotenone affects detection of oxidative stress] which results in decreased abundance of the compound, in Brain (PMID 34042043)
- [Rotenone results in increased detection of oxidative stress] which results in decreased abundance of the compound, in Prefrontal Cortex (PMID 36965781)
- [Rotenone results in increased detection of oxidative stress] which results in decreased abundance of the compound, in Cerebellum (PMID 36965781)
- [Rotenone results in increased detection of oxidative stress] which results in decreased abundance of the compound, in Corpus Striatum (PMID 36965781)
- royal jelly inhibits the reaction [[[Cadmium Chloride results in increased abundance of Cadmium] which results in increased detection of oxidative stress] which results in decreased abundance of the compound], in Serum (PMID 29527696)
- Rutin inhibits the reaction [[Acrylamide results in increased detection of oxidative stress] which results in decreased abundance of the compound], in Spinal Cord (PMID 36657526)
- [Sevoflurane results in increased detection of oxidative stress] which results in decreased abundance of the compound, in Hippocampus (PMID 37041698)
- Sildenafil Citrate inhibits the reaction [[[Aluminum Chloride results in increased abundance of Aluminum] which results in increased detection of oxidative stress] which results in increased abundance of the compound], in Brain (PMID 32959702)
- Silymarin affects the reaction [[Acetaminophen results in increased detection of oxidative stress] which results in decreased abundance of the compound], in Liver (PMID 32909844)
- S-methylisothiopseudouronium inhibits the reaction [[sodium arsenite results in increased detection of oxidative stress] which results in decreased abundance of the compound], in Kidney (PMID 34006163)
- S-methylisothiopseudouronium inhibits the reaction [[sodium arsenite results in increased detection of oxidative stress] which results in decreased abundance of the compound], in Liver (PMID 34006163)
- [[sodium arsenite results in increased abundance of Arsenic] which results in increased detection of oxidative stress] which results in decreased abundance of the compound, in Liver (PMID 38229313)
- [sodium arsenite results in increased detection of oxidative stress] which results in decreased abundance of the compound, in Kidney (PMID 34006163)
- [sodium arsenite results in increased detection of oxidative stress] which results in decreased abundance of the compound, in Liver (PMID 34006163)
- [Sodium Glutamate results in increased detection of oxidative stress] which results in decreased abundance of the compound, in Liver (PMID 34560825)
- [Sodium Glutamate results in increased detection of oxidative stress] which results in decreased abundance of the compound, in Hepatocytes (PMID 34560825)
- [Sodium Glutamate results in increased detection of oxidative stress] which results in decreased abundance of the compound, in Heart (PMID 34560825)
- [Sodium Glutamate results in increased detection of oxidative stress] which results in decreased abundance of the compound, in Myocytes, Cardiac (PMID 34560825)
- [Sodium Nitrite results in increased detection of oxidative stress] which results in decreased abundance of the compound, in Lung (PMID 33030083)
- [Sodium Nitrite results in increased detection of oxidative stress] which results in decreased abundance of the compound, in Salivary Glands (PMID 33030083)
- stevioside inhibits the reaction [[Glycerol results in increased detection of oxidative stress] which results in decreased abundance of the compound], in Kidney (PMID 32737941)
- [[Streptozocin co-treated with Dietary Fats] results in increased detection of oxidative stress] which results in decreased abundance of the compound, in Kidney (PMID 34922902)
- [[Streptozocin co-treated with Niacinamide] affects detection of oxidative stress] which results in decreased abundance of the compound, in Liver (PMID 37566541)
- [Streptozocin results in increased detection of oxidative stress] which results in decreased abundance of the compound, in Myocardium (PMID 36650709)
- [Streptozocin results in increased detection of oxidative stress] which results in decreased abundance of the compound, in Testis (PMID 38047382)
- [sudan III results in increased detection of oxidative stress] which results in decreased abundance of the compound, in Frontal Lobe (PMID 37813177)
- [sudan III results in increased detection of oxidative stress] which results in decreased abundance of the compound, in Hippocampus (PMID 37813177)
- [Sunitinib results in increased detection of oxidative stress] which results in decreased abundance of the compound (PMID 32677474)
- syringic acid inhibits the reaction [[[Mercuric Chloride results in increased detection of oxidative stress] which affects glutathione metabolic process] which results in decreased abundance of the compound], in Testis (PMID 39096083)
- theanine inhibits the reaction [[Carbon Tetrachloride results in increased detection of oxidative stress] which results in decreased abundance of the compound], in Liver (PMID 25852135)
- [Thioacetamide results in increased detection of oxidative stress] which results in decreased abundance of the compound, in Liver (PMID 32840391, 34155936, 39489394)
- Thioctic Acid inhibits the reaction [[Cytarabine results in increased detection of oxidative stress] which results in decreased abundance of the compound], in Placenta (PMID 33225757)
- Thioctic Acid inhibits the reaction [[Cytarabine results in increased detection of oxidative stress] which results in decreased abundance of the compound], in Fetus (PMID 33225757)
- Thymol inhibits the reaction [[Fluorouracil results in increased detection of oxidative stress] which results in decreased abundance of the compound], in Intestines (PMID 34665902)
- [Tramadol results in increased detection of oxidative stress] which results in decreased abundance of the compound, in Liver (PMID 39848458)
- [Tramadol results in increased detection of oxidative stress] which results in decreased abundance of the compound, in Kidney (PMID 39848458)
- [Trichloroacetic Acid results in increased detection of oxidative stress] which results in decreased abundance of the compound, in Liver (PMID 34794354)
- Trimetazidine inhibits the reaction [[Paclitaxel results in increased detection of oxidative stress] which results in decreased abundance of the compound], in Sciatic Nerve (PMID 35662665)
- Ursodeoxycholic Acid inhibits the reaction [[Thioacetamide results in increased detection of oxidative stress] which results in decreased abundance of the compound], in Liver (PMID 34155936)
- [Vincristine results in increased detection of oxidative stress] which results in decreased abundance of the compound, in Liver (PMID 36808657)
- vinpocetine inhibits the reaction [[Acrylamide results in increased detection of oxidative stress] which results in decreased abundance of the compound], in Kidney (PMID 38348719)
- vinpocetine inhibits the reaction [[Doxorubicin results in increased detection of oxidative stress] which results in decreased abundance of the compound], in Heart (PMID 36270296)
- vinpocetine inhibits the reaction [[Rotenone results in increased detection of oxidative stress] which results in decreased abundance of the compound], in Prefrontal Cortex (PMID 36965781)
- vinpocetine inhibits the reaction [[Rotenone results in increased detection of oxidative stress] which results in decreased abundance of the compound], in Cerebellum (PMID 36965781)
- vinpocetine inhibits the reaction [[Rotenone results in increased detection of oxidative stress] which results in decreased abundance of the compound], in Corpus Striatum (PMID 36965781)
- vinpocetine inhibits the reaction [[Thioacetamide results in increased detection of oxidative stress] which results in decreased abundance of the compound], in Liver (PMID 32840391)
- Vitamin E inhibits the reaction [[Doxorubicin results in increased detection of oxidative stress] which results in decreased abundance of the compound], in Heart (PMID 38997059)
- wogonin inhibits the reaction [[[Cadmium Chloride results in increased abundance of Cadmium] which results in increased detection of oxidative stress] which results in decreased abundance of the compound], in Testis (PMID 32781062)
- xanthone inhibits the reaction [[Isoproterenol results in increased detection of oxidative stress] which results in decreased abundance of the compound], in Heart (PMID 36414029)
- Zinc promotes the reaction [[Paraquat results in increased detection of oxidative stress] which results in decreased abundance of the compound], in Neostriatum (PMID 32060784)
- [Zinc results in increased detection of oxidative stress] which results in decreased abundance of the compound, in Neostriatum (PMID 32060784)
- ZM 241385 inhibits the reaction [[Rotenone affects detection of oxidative stress] which results in decreased abundance of the compound], in Brain (PMID 34042043)
- zolmitriptan inhibits the reaction [[Reserpine results in increased detection of oxidative stress] which results in decreased abundance of the compound], in Brain (PMID 38229316)
- the compound inhibits the reaction [4-(N-methyl-N-nitrosamino)-1-(3-pyridyl)-1-butanone results in increased DNA methylation], in Lung (PMID 1893372)
- the compound inhibits the reaction [4-(N-methyl-N-nitrosamino)-1-(3-pyridyl)-1-butanone results in increased DNA methylation], in Nose (PMID 1893372)
- [2,2-bis(bromomethyl)-1,3-propanediol results in decreased glutathione biosynthetic process] which results in decreased abundance of the compound, in Hepatocytes, Cells, Cultured, Intracellular Space (PMID 23954263)
- 2-(4-morpholinyl)-8-phenyl-4H-1-benzopyran-4-one inhibits the reaction [Resveratrol inhibits the reaction [[Cadmium Chloride affects glutathione biosynthetic process] which results in decreased abundance of the compound]], in Hippocampus, Neurons, Cells, Cultured (PMID 31433112)
- 4-methylesculetin inhibits the reaction [[Trinitrobenzenesulfonic Acid results in decreased glutathione biosynthetic process] which results in decreased abundance of the compound], in Colon (PMID 31669340)
- 6-chloro-2,3,4,9-tetrahydro-1H-carbazole-1-carboxamide inhibits the reaction [[Dietary Fats affects glutathione biosynthetic process] which results in decreased abundance of the compound], in Kidney (PMID 31981641)
- 6-chloro-2,3,4,9-tetrahydro-1H-carbazole-1-carboxamide inhibits the reaction [[Resveratrol affects glutathione biosynthetic process] which results in increased abundance of the compound], in Hippocampus, Neurons, Cells, Cultured (PMID 31433112)
- 6-chloro-2,3,4,9-tetrahydro-1H-carbazole-1-carboxamide inhibits the reaction [Resveratrol inhibits the reaction [[Cadmium Chloride affects glutathione biosynthetic process] which results in decreased abundance of the compound]], in Hippocampus, Neurons, Cells, Cultured (PMID 31433112)
- [Acetaminophen affects glutathione biosynthetic process] which results in decreased abundance of the compound, in Liver (PMID 31777137)
- [Acetaminophen affects glutathione biosynthetic process] which results in decreased abundance of the compound, in Kidney (PMID 31777137)
- [Acetic Acid affects glutathione biosynthetic process] which results in decreased abundance of the compound, in Colon (PMID 32045587)
- [Aluminum Chloride affects glutathione biosynthetic process] which results in decreased abundance of the compound, in Hippocampus (PMID 31860774)
- [Arsenic Trioxide affects glutathione biosynthetic process] which results in decreased abundance of the compound, in Pancreas, Mitochondria (PMID 31332900)
- [[barium chloride results in increased abundance of Barium] which affects glutathione biosynthetic process] which results in decreased abundance of the compound, in Lung (PMID 31407482)
- [[barium chloride results in increased abundance of Barium] which affects glutathione biosynthetic process] which results in decreased abundance of the compound, in Heart (PMID 31407482)
- [Cadmium Chloride affects glutathione biosynthetic process] which results in decreased abundance of the compound, in Hippocampus (PMID 31433112)
- [Cadmium Chloride affects glutathione biosynthetic process] which results in decreased abundance of the compound, in Hippocampus, Neurons, Cells, Cultured (PMID 31433112)
- [[Cadmium Chloride results in increased abundance of Cadmium] which affects glutathione biosynthetic process] which results in decreased abundance of the compound, in Kidney (PMID 31639282)
- [[Cadmium Chloride results in increased abundance of Cadmium] which affects glutathione biosynthetic process] which results in decreased abundance of the compound, in Liver (PMID 31639282)
- Celecoxib inhibits the reaction [[Gentamicins results in decreased glutathione biosynthetic process] which results in decreased abundance of the compound], in Kidney (PMID 31628940)
- Clofibrate inhibits the reaction [[Sodium Fluoride affects glutathione biosynthetic process] which results in decreased abundance of the compound], in Brain (PMID 31710167)
- [cobaltous chloride results in decreased glutathione biosynthetic process] which results in decreased abundance of the compound, in Brain (PMID 31362009)
- Curcumin inhibits the reaction [[decamethrin affects glutathione biosynthetic process] which results in decreased abundance of the compound], in Kidney (PMID 31454128)
- [Cyclophosphamide results in decreased glutathione biosynthetic process] which results in decreased abundance of the compound, in Brain (PMID 37419146)
- [decamethrin affects glutathione biosynthetic process] which results in decreased abundance of the compound, in Kidney (PMID 31454128)
- [Dietary Fats affects glutathione biosynthetic process] which results in decreased abundance of the compound, in Kidney (PMID 31981641)
- dorsomorphin inhibits the reaction [Resveratrol inhibits the reaction [[Cadmium Chloride affects glutathione biosynthetic process] which results in decreased abundance of the compound]], in Hippocampus, Neurons, Cells, Cultured (PMID 31433112)
- [Doxorubicin affects glutathione biosynthetic process] which results in decreased abundance of the compound, in Heart (PMID 31830546)
- Fatty Acids, Omega-3 inhibits the reaction [[[[nickel chloride results in increased abundance of Nickel] co-treated with [Cadmium Chloride results in increased abundance of Cadmium]] affects glutathione biosynthetic process] which results in decreased abundance of the compound], in Kidney (PMID 31639282)
- Fatty Acids, Omega-3 inhibits the reaction [[[[nickel chloride results in increased abundance of Nickel] co-treated with [Cadmium Chloride results in increased abundance of Cadmium]] affects glutathione biosynthetic process] which results in decreased abundance of the compound], in Liver (PMID 31639282)
- [Gentamicins results in decreased glutathione biosynthetic process] which results in decreased abundance of the compound, in Kidney (PMID 31628940)
- Gliclazide inhibits the reaction [[Acetic Acid affects glutathione biosynthetic process] which results in decreased abundance of the compound], in Colon (PMID 32045587)
- the compound inhibits the reaction [Cadmium results in decreased glutathione biosynthetic process], in Neuroglia, Cell Line, Tumor (PMID 18573614)
- the compound inhibits the reaction [tetrabromobisphenol A results in decreased glutathione biosynthetic process], in Cerebellum, Neurons, Cells, Cultured (PMID 27718046)
- [Ifosfamide affects glutathione biosynthetic process] which results in decreased abundance of the compound, in Brain (PMID 31722249)
- [[Ketoconazole co-treated with Carbon Tetrachloride] results in increased glutathione biosynthetic process] which results in increased abundance of the compound, in Liver (PMID 31168027)
- [Ketoconazole results in increased glutathione biosynthetic process] which results in increased abundance of the compound, in Liver (PMID 31168027)
- [lead acetate results in decreased glutathione biosynthetic process] which results in decreased abundance of the compound, in Kidney (PMID 30980911)
- Liraglutide inhibits the reaction [[Methotrexate results in decreased glutathione biosynthetic process] which results in decreased abundance of the compound], in Liver (PMID 31362085)
- Lisinopril inhibits the reaction [[Sodium Fluoride affects glutathione biosynthetic process] which results in decreased abundance of the compound], in Brain (PMID 31710167)
- Lithium Chloride inhibits the reaction [[triptolide results in decreased glutathione biosynthetic process] which results in decreased abundance of the compound], in Kidney Tubules, Epithelial Cells, Cell Line, Intracellular Space (PMID 30926361)
- Lycopene inhibits the reaction [[Sodium Glutamate results in decreased glutathione biosynthetic process] which results in decreased abundance of the compound], in Brain (PMID 26900785)
- [Methotrexate results in decreased glutathione biosynthetic process] which results in decreased abundance of the compound, in Liver (PMID 31362085)
- morin inhibits the reaction [[Ifosfamide affects glutathione biosynthetic process] which results in decreased abundance of the compound], in Brain (PMID 31722249)
- neferine inhibits the reaction [[Aluminum Chloride affects glutathione biosynthetic process] which results in decreased abundance of the compound], in Hippocampus (PMID 31860774)
- [[[nickel chloride results in increased abundance of Nickel] co-treated with [Cadmium Chloride results in increased abundance of Cadmium]] affects glutathione biosynthetic process] which results in decreased abundance of the compound, in Kidney (PMID 31639282)
- [[[nickel chloride results in increased abundance of Nickel] co-treated with [Cadmium Chloride results in increased abundance of Cadmium]] affects glutathione biosynthetic process] which results in decreased abundance of the compound, in Liver (PMID 31639282)
- [[nickel chloride results in increased abundance of Nickel] which affects glutathione biosynthetic process] which results in decreased abundance of the compound, in Kidney (PMID 31639282)
- [[nickel chloride results in increased abundance of Nickel] which affects glutathione biosynthetic process] which results in decreased abundance of the compound, in Liver (PMID 31639282)
- nobiletin inhibits the reaction [[Acetaminophen affects glutathione biosynthetic process] which results in decreased abundance of the compound], in Liver (PMID 31777137)
- nobiletin inhibits the reaction [[Acetaminophen affects glutathione biosynthetic process] which results in decreased abundance of the compound], in Kidney (PMID 31777137)
- Polysaccharides inhibits the reaction [[thiacloprid results in decreased glutathione biosynthetic process] which results in decreased abundance of the compound], in Kidney (PMID 31328355)
- [potassium bromate results in decreased glutathione biosynthetic process] which results in decreased abundance of the compound, in Hepatocytes, Cells, Cultured, Intracellular Space (PMID 23954263)
- Quercetin inhibits the reaction [[Cyclophosphamide results in decreased glutathione biosynthetic process] which results in decreased abundance of the compound], in Brain (PMID 37419146)
- [Resveratrol affects glutathione biosynthetic process] which results in increased abundance of the compound, in Hippocampus (PMID 31433112)
- [Resveratrol affects glutathione biosynthetic process] which results in increased abundance of the compound, in Hippocampus, Neurons, Cells, Cultured (PMID 31433112)
- Resveratrol inhibits the reaction [[Cadmium Chloride affects glutathione biosynthetic process] which results in decreased abundance of the compound], in Hippocampus (PMID 31433112)
- Resveratrol inhibits the reaction [[Cadmium Chloride affects glutathione biosynthetic process] which results in decreased abundance of the compound], in Hippocampus, Neurons, Cells, Cultured (PMID 31433112)
- [Sitagliptin Phosphate co-treated with Curcumin] inhibits the reaction [[decamethrin affects glutathione biosynthetic process] which results in decreased abundance of the compound], in Kidney (PMID 31454128)
- Sitagliptin Phosphate inhibits the reaction [[decamethrin affects glutathione biosynthetic process] which results in decreased abundance of the compound], in Kidney (PMID 31454128)
- sodium bisulfide inhibits the reaction [[lead acetate results in decreased glutathione biosynthetic process] which results in decreased abundance of the compound], in Kidney (PMID 30980911)
- sodium boranocarbonate inhibits the reaction [[lead acetate results in decreased glutathione biosynthetic process] which results in decreased abundance of the compound], in Kidney (PMID 30980911)
- [Sodium Fluoride affects glutathione biosynthetic process] which results in decreased abundance of the compound, in Brain (PMID 31710167)
- [Sodium Glutamate results in decreased glutathione biosynthetic process] which results in decreased abundance of the compound, in Brain (PMID 26900785)
- [thiacloprid results in decreased glutathione biosynthetic process] which results in decreased abundance of the compound, in Kidney (PMID 31328355)
- [Trinitrobenzenesulfonic Acid results in decreased glutathione biosynthetic process] which results in decreased abundance of the compound, in Colon (PMID 31669340)
- [triptolide results in decreased glutathione biosynthetic process] which results in decreased abundance of the compound, in Kidney Tubules, Epithelial Cells, Cell Line, Intracellular Space (PMID 30926361)
- [tris(2,3-dibromopropyl)isocyanurate results in decreased glutathione biosynthetic process] which results in decreased abundance of the compound, in Hippocampus (PMID 26458255)
- benidipine inhibits the reaction [[Isoproterenol results in increased glutathione catabolic process] which results in decreased abundance of the compound], in Heart (PMID 25269373)
- [Isoproterenol results in increased glutathione catabolic process] which results in decreased abundance of the compound, in Heart (PMID 25269373)
- 1-(1-acetyl-piperidine-4-yl)-3-adamantan-1-yl-urea inhibits the reaction [[Rotenone results in increased glutathione metabolic process] which results in decreased abundance of the compound], in Dopaminergic Neurons, Cell Line (PMID 30472438)
- 1,1-dimethylbutyl-1-deoxy-Delta(9)-THC inhibits the reaction [[lipopolysaccharide, E coli O55-B5 affects glutathione metabolic process] which results in decreased abundance of the compound], in Brain, Neuroglia, Cell Line, Transformed (PMID 30529211)
- [1,2-Dihydroxybenzene-3,5-Disulfonic Acid Disodium Salt results in increased glutathione metabolic process] which results in decreased abundance of the compound, in Myocytes, Cardiac, Cells, Cultured (PMID 21140131)
- [1,2-Dimethylhydrazine affects glutathione metabolic process] which results in decreased abundance of the compound, in Colon (PMID 31925992, 33754881, 34627785)
- [1,2-Dimethylhydrazine results in increased glutathione metabolic process] which results in decreased abundance of the compound, in Colon, Intestinal Mucosa (PMID 35567572)
- [1,3-dichloro-2-propanol affects glutathione metabolic process] which results in decreased abundance of the compound, in Liver (PMID 26143167)
- [1,4-bis(4-hydroxyiminomethylpyridinium)butane dibromide affects glutathione metabolic process] which results in decreased abundance of the compound, in Serum (PMID 38992768)
- [1-(4-hydroxyiminomethylpyridinium)-3-(carbamoylpyridinium) propane dibromide affects glutathione metabolic process] which results in decreased abundance of the compound, in Serum (PMID 38992768)
- [1-(4-hydroxyiminomethylpyridinium)-4-(4-carbamoylpyridinium)butane affects glutathione metabolic process] which results in decreased abundance of the compound, in Serum (PMID 38992768)

Compound: Glutathione (MeSH D005978)
